Pathway figure: Non-activated canonical Wnt signaling pathway and the drug targeted components
Paper: Promising Druggable Target in Head and Neck Squamous Cell Carcinoma: Wnt Signaling. Amnani Aminuddin, et al. Front Pharmacol. 2016;7:244. PMC4982242, FIGURE 1
Automatic matches of the figure's words to Homo sapiens gene names (unchecked): LRP6, LRP5, TNKS, APC, CTNNB1

Caption: Non-activated canonical Wnt signaling pathway and the drug targeted components. (1) In the absence of Wnt signaling transduction, Axin, GSK3, CK1, and APC form a multiprotein destructive complex to promote β-catenin phosphorylation. In the negative feedback regulation, PP1 promotes dephosphorylation of Axin and subsequent disassembly of multiprotein destructive complex, whereas PP2A binds to Axin and/or APC and directs β-catenin dephosphorylation. (2) β-Trcp binds to the phosphorylated β-catenin for β-catenin ubiquitination. (3) Proteasomal degradation of the ubiquinated and phosphorylated β-catenin results in cytoplasmic β-catenin destruction. (A) WIF1 directly binds to Wnt for inhibition of Wnt binding to Fzd. (B) XAV939 inhibits activity of TNKS and thus promotes Axin upregulation. (C) Indomethacin promotes β-catenin degradation by phosphorylating β-catenin. (D) Aspirin acts as an inhibitor for negative feedback regulation modulated by PP2A and eventually directs β-catenin phosphorylation.
